UGGT1 (UDP-glucose glycoprotein glucosyltransferase 1)
Signalling relations curated in SPIKE. Organism: Homo sapiens.

- Interacts with: TNFRSF14 (Y2H) [PMID 17145710, 17353931]; CHST12 (Y2H) [PMID 17145710, 17353931]; MCC (Y2H) [PMID 17145710]; CD40 (Y2H) [PMID 17145710, 17353931]; CCN4 (Y2H) [PMID 17145710, 17353931]; IKBKE (Y2H) [PMID 17145710]; HLA-C (Y2H) [PMID 17145710]; SUSD2 (Y2H) [PMID 17145710, 17353931]; HLA-A (Y2H) [PMID 17145710, 17353931]